Organism: Homo sapiens
Source: CancerGeneCensus, tumour types somatic

Members (2):
1. SRSF3, TNFRSF14

Category: follicular lymphoma